Organism: Pseudomonas aeruginosa PAO1
Location: Periplasm
General function: Involved in transporter activity
Specific function: Part of the binding-protein-dependent transport system for glutamate and aspartate. Binds to both aspartate and glutamate

## Reactions
L-Glutamic acid + Adenosine triphosphate + Water + L-Glutamate => Adenosine diphosphate + Phosphate + Hydrogen ion + L-Glutamic acid + ADP
L-Aspartic acid + Adenosine triphosphate + Water => Adenosine diphosphate + Phosphate + Hydrogen ion + L-Aspartic acid + ADP

## Metabolites
Adenosine triphosphate; ADP; Hydrogen ion; L-Aspartic acid; L-Glutamate; Phosphate; Water

## Gene Ontology
Component: cell part; outer membrane-bounded periplasmic space; periplasmic space
Function: transporter activity
Process: establishment of localization; transport

Protein: Glutamate/aspartate periplasmic-binding protein (gltI, PA1342)